Styrene degradation in Staphylococcus aureus
Subsystem of Staphylococcus aureus N315 (BioModels MODEL2007150001), a genome-scale metabolic model of Staphylococcus aureus. It holds 1 reaction.
The model assigns no subsystems; reactions are grouped by the KEGG pathway of their KEGG reaction, so a group may be only a fragment of its pathway.

- Phenylacetaldehyde + NAD+ + H2O <-> Phenylacetic acid + NADH + H+ in the cytosol. Phenylacetaldehyde:NAD+ oxidoreductase (EC 1.2.1.5, 1.2.1.39), no gene assigned. KEGG R02536.